RHEA:81423: (3R)-3-hydroxy-4-oxobutanoate + NADP(+) + H2O = (R)-malate + NADPH + 2 H(+)

Left side:
- (3R)-3-hydroxy-4-oxobutanoate: CHEBI:138809; formula C4H5O4, charge -1; SMILES O=C[C@H](O)CC(=O)[O-]
- NADP(+) [NADP(3−)]: CHEBI:58349; formula C21H25N7O17P3, charge -3; SMILES NC(=O)c1ccc[n+]([C@@H]2O[C@H](COP(=O)([O-])OP(=O)([O-])OC[C@H]3O[C@@H](n4cnc5c(N)ncnc54)[C@H](OP(=O)([O-])[O-])[C@@H]3O)[C@@H](O)[C@H]2O)c1
- H2O [water]: CHEBI:15377; formula H2O, charge 0; SMILES O
Right side:
- (R)-malate [(R)-malate(2−)]: CHEBI:15588; formula C4H4O5, charge -2; SMILES O=C([O-])C[C@@H](O)C(=O)[O-]
- NADPH [NADPH(4−)]: CHEBI:57783; formula C21H26N7O17P3, charge -4; SMILES NC(=O)C1=CN([C@@H]2O[C@H](COP(=O)([O-])OP(=O)([O-])OC[C@H]3O[C@@H](n4cnc5c(N)ncnc54)[C@H](OP(=O)([O-])[O-])[C@@H]3O)[C@@H](O)[C@H]2O)C=CC1
- 2 x H(+) [hydron]: CHEBI:15378; formula H, charge 1; SMILES [H+]
Reaction SMILES (left to right): [H]C(=O)[C@H](O)CC(=O)[O-].NC(=O)C1=CC=C[N+]([C@@H]2O[C@H](COP(=O)([O-])OP(=O)([O-])OC[C@H]3O[C@@H](N4C=NC5=C4N=CN=C5N)[C@H](OP(=O)([O-])[O-])[C@@H]3O)[C@@H](O)[C@H]2O)=C1.[H]O[H]>>O=C([O-])C[C@@H](O)C(=O)[O-].NC(=O)C1=CN([C@@H]2O[C@H](COP(=O)([O-])OP(=O)([O-])OC[C@H]3O[C@@H](N4C=NC5=C4N=CN=C5N)[C@H](OP(=O)([O-])[O-])[C@@H]3O)[C@@H](O)[C@H]2O)C=CC1.[H+].[H+]
Status: approved, chemically balanced.
Gene Ontology function: GO:0033721 aldehyde dehydrogenase (NADP+) activity
Specific form of: an aldehyde + NADP(+) + H2O = a carboxylate + NADPH + 2 H(+) (RHEA:11888)

Literature: PMID:39206375
